Relations of Homo sapiens HINT1 in HumanCyc, through Pathway Commons
Pathway Commons derived these pairs by rule from the database's reactions. Any PMIDs belong to those reactions, and may not test the pair.

HINT1 catalyses a step that follows the step catalysed by OGA [PMID 11788610].